RHEA:30195: plastoquinone-9 + 15,9'-di-cis-phytofluene = plastoquinol-9 + 9,9',15-tri-cis-zeta-carotene

Participants:
- plastoquinone-9: CHEBI:28377; formula C53H80O2, charge 0; SMILES CC(C)=CCC/C(C)=C/CC/C(C)=C/CC/C(C)=C/CC/C(C)=C/CC/C(C)=C/CC/C(C)=C/CC/C(C)=C/CC/C(C)=C/CC1=CC(=O)C(C)=C(C)C1=O
- 15,9'-di-cis-phytofluene: CHEBI:61990; formula C40H62, charge 0; SMILES CC(C)=CCC/C(C)=C/CC/C(C)=C\C=C\C(C)=C\C=C/C=C(\C)CC/C=C(\C)CC/C=C(\C)CCC=C(C)C
- plastoquinol-9: CHEBI:28026; formula C53H82O2, charge 0; SMILES CC(C)=CCC/C(C)=C/CC/C(C)=C/CC/C(C)=C/CC/C(C)=C/CC/C(C)=C/CC/C(C)=C/CC/C(C)=C/CC/C(C)=C/Cc1cc(O)c(C)c(C)c1O
- 9,9',15-tri-cis-zeta-carotene [9,9',15-tri-cis-ζ-carotene]: CHEBI:48717; formula C40H60, charge 0; SMILES CC(C)=CCC/C(C)=C/CC/C(C)=C\C=C\C(C)=C\C=C/C=C(C)/C=C/C=C(/C)CC/C=C(\C)CCC=C(C)C
Reaction SMILES (left to right): CC(C)=CCC/C(C)=C/CC/C(C)=C/CC/C(C)=C/CC/C(C)=C/CC/C(C)=C/CC/C(C)=C/CC/C(C)=C/CC/C(C)=C/CC1=CC(=O)C(C)=C(C)C1=O.CC(C)=CCC/C(C)=C/CC/C(C)=C\C=C\C(C)=C\C=C/C=C(\C)CC/C=C(\C)CC/C=C(\C)CCC=C(C)C>>CC(C)=CCC/C(C)=C/CC/C(C)=C/CC/C(C)=C/CC/C(C)=C/CC/C(C)=C/CC/C(C)=C/CC/C(C)=C/CC/C(C)=C/CC1=CC(O)=C(C)C(C)=C1O.CC(C)=CCC/C(C)=C/CC/C(C)=C\C=C\C(C)=C\C=C/C=C(C)/C=C/C=C(/C)CC/C=C(\C)CCC=C(C)C
Status: approved, chemically balanced.
Comment: RHEA:30195 part of RHEA:30175

Literature: PMID:15503129
